MNXR106142: Resistance-Nodulation-Cell Division (RND)

Reaction: hydrogencarbonate [side 1] + leukotriene B4 [side 2] + Glutathionyl-leuc4 [side 1] = hydrogencarbonate [side 2] + leukotriene B4 [side 1] + Glutathionyl-leuc4 [side 2]
Mass and charge balanced. Transport between compartments.
EC numbers: 2.A.60.1.5

The same reaction in each source database:
- BiGG r2245 (Resistance-Nodulation-Cell Division (RND)): Bicarbonate [extracellular] + Leukotriene B4(1-) [cytosol] + Glutathionyl-leuc4 [extracellular] = Bicarbonate [cytosol] + Leukotriene B4(1-) [extracellular] + Glutathionyl-leuc4 [cytosol]
